Hyperplasia, ovarian stromal cells
Key event 1051, AOP-Wiki

Level of organisation: Cellular
Cell type: stromal cell of ovary
Component: process hyperplasia (D006965), object stromal cell of ovary (CL:0002132), action increased
Upstream events: Increased, secrection of FSH from anterior pituitary; Increased, secretion of LH from anterior pituitary
Downstream events: Promotion, ovarian granular cell tumors

Part of:
- Antiestrogen activity leading to ovarian adenomas and granular cell tumors in the mouse (AOP 165, as key event)